# (R)-6-hydroxynicotine oxidase
EC 1.5.3.6
Class: Oxidoreductases > Acting on the CH-NH group of donors > With oxygen as acceptor
Systematic name: (R)-6-hydroxynicotine:oxygen oxidoreductase
Also called: D-6-hydroxynicotine oxidase; 6-hydroxy-D-nicotine oxidase

[Reaction]
* (R)-6-hydroxynicotine + H2O + O2 = 1-(6-hydroxypyridin-3-yl)-4-(methylamino)butan-1-one + H2O2 (overall reaction)
* (1a) (R)-6-hydroxynicotine + O2 = 5-(6-hydroxypyridin-3-yl)-1-methyl-3,4-dihydro-2H-pyrrol-1-ium + H2O2
* (1b) 5-(6-hydroxypyridin-3-yl)-1-methyl-3,4-dihydro-2H-pyrrol-1-ium + H2O = 1-(6-hydroxypyridin-3-yl)-4-(methylamino)butan-1-one (spontaneous)

[Reactions in KEGG]
* 5-(N-Methyl-4,5-dihydro-1H-pyrrol-2-yl)pyridin-2-ol + H2O <=> 6-Hydroxypseudooxynicotine (R11049)
* (R)-6-Hydroxynicotine + H2O + Oxygen <=> 6-Hydroxypseudooxynicotine + Hydrogen peroxide (R07170)
* (R)-6-Hydroxynicotine + Oxygen <=> 5-(N-Methyl-4,5-dihydro-1H-pyrrol-2-yl)pyridin-2-ol + Hydrogen peroxide (R11050)
* 5-(6-Hydroxypyridin-3-yl)-1-methyl-3,4-dihydro-2H-pyrrol-1-ium + H2O <=> 6-Hydroxypseudooxynicotine (R13643)

[Substrates]
* (R)-6-hydroxynicotine; H2O; O2; 5-(6-hydroxypyridin-3-yl)-1-methyl-3,4-dihydro-2H-pyrrol-1-ium

[Products]
* 1-(6-hydroxypyridin-3-yl)-4-(methylamino)butan-1-one; H2O2; 5-(6-hydroxypyridin-3-yl)-1-methyl-3,4-dihydro-2H-pyrrol-1-ium

[Pathways]
* Nicotinate and nicotinamide metabolism (map00760)
* Metabolic pathways (map01100)
* Microbial metabolism in diverse environments (map01120)

[Comment]
* A flavoprotein (FAD). The enzyme, which participates in nicotine degradation, is specific for the (R) isomer of 6-hydroxynicotine, derived from the uncommon (R)-nicotine. The bacterium Arthrobacter nicotinovorans, in which this enzyme was originally discovered, has a different enzyme that catalyses a similar reaction with the (S)-isomer (cf. EC 1.5.3.5, (S)-6-hydroxynicotine oxidase).

[Orthologs]
* (R)-6-hydroxynicotine oxidase (6-hdno, K19890)

[History]
* EC 1.5.3.6 created 1972, modified 2015

[References]
* Decker K and Bleeg H. Induction and purification of stereospecific nicotine oxidizing enzymes from Arthrobacter oxidans. Biochim Biophys Acta 105:313-24 (1965) PMID:5849820
* Bruhmuller M et al. Covalently bound flavin in D-6-hydroxynicotine oxidase from Arthrobacter oxidans. Purification and properties of D-6-hydroxynicotine oxidase. Eur J Biochem 29:143-51 (1972) PMID:4628374
* Brandsch R et al. 6-Hydroxy-D-nicotine oxidase of Arthrobacter oxidans. Gene structure of the flavoenzyme and its relationship to 6-hydroxy-L-nicotine oxidase. Eur J Biochem 167:315-20 (1987) PMID:3622516
* Schenk S et al. Gene structures and properties of enzymes of the plasmid-encoded nicotine catabolism of Arthrobacter nicotinovorans. J Mol Biol 284:1323-39 (1998) PMID:9878353
* Koetter JW and Schulz GE. Crystal structure of 6-hydroxy-D-nicotine oxidase from Arthrobacter nicotinovorans. J Mol Biol 352:418-28 (2005) PMID:16095622
* Fitzpatrick PF et al. Mechanism of the Flavoprotein L-Hydroxynicotine Oxidase: Kinetic Mechanism, Substrate Specificity, Reaction Product, and Roles of Active-Site Residues. Biochemistry 55:697-703 (2016) PMID:26744768
